Xrn1 (MGI:MGI:891964)
Organism: Mus musculus
Type: Gene Ontology causal activity model

Other statements:
- Xrn1 (located in P-body) [PMID 18625844]